Adam2 (MGI:MGI:1340894)
GO-CAM causal activity model. Organism: Mus musculus.

Annotated activities:
- Adam2 acts causally upstream of or within adult behavior [PMID 16504143]
- Adam2 acts causally upstream of or within cell adhesion [PMID 21060781]
- Adam2 acts causally upstream of or within visual learning [PMID 16504143]
- Adam2 acts causally upstream of or within positive regulation of gene expression [PMID 19129510]
- Adam2 has protein binding; input Adam1b [PMID 15194697]
- Adam2 has protein binding; input Adam1a [PMID 15194697]
Other statements:
- Adam2 (located in cell surface (part of sperm)) [PMID 21273369]
- Adam2 (part of protein-containing complex) [PMID 19129510]